cyclic-ADP-ribose hydrolase
KEGG reaction R10630

[Equation]
Cyclic ADP-ribose + H2O <=> ADP-ribose

[Compounds]
- H2O (C00001, H2O)
- ADP-ribose (C00301, C15H23N5O14P2)
- Cyclic ADP-ribose (C13050, C15H21N5O13P2)

[Substrate-product pairs]
- ADP-ribose / Cyclic ADP-ribose (RC03215)

[Enzymes]
- ADP-ribosyl cyclase/cyclic ADP-ribose hydrolase (EC 3.2.2.6)

[Orthologs]
- ADP-ribosyl cyclase 1 (CD38, K01242): human BST1, CD38
- ADP-ribosyl cyclase 2 (BST1, CD157, K18152): human BST1

[Cross-references]
- RHEA: 38618
